Oxidative phosphorylation in Hylobates lar (Lar gibbon) (White-handed gibbon)

Class: Energy metabolism

Member: Cytochrome c oxidase subunit 1, gene MT-CO1, UniProt Q7GEN7, EC 7.1.1.9
  4 Fe(II)-[cytochrome c] + O2 + 8 H(+)(in) => 4 Fe(III)-[cytochrome c] + 2 H2O + 4 H(+)(out) [RHEA:11436]
  Cofactors: heme, Cu cation
  Location: Mitochondrion inner membrane; Multi-pass membrane protein
  Evidence for the pathway: by similarity
